Glycine biosynthesis in Leptospira interrogans serogroup Icterohaemorrhagiae serovar Lai (strain 56601)

Class: Amino-acid biosynthesis

Sub-pathway: glycine from L-serine
Step 1 of 1: Serine hydroxymethyltransferase, gene glyA (LA_1409), UniProt Q8F6A0, EC 2.1.2.1
  (6R)-5,10-methylene-5,6,7,8-tetrahydrofolate + glycine + H2O = (6S)-5,6,7,8-tetrahydrofolate + L-serine [RHEA:15481]
  Cofactors: pyridoxal 5'-phosphate
  Location: Cytoplasm
  Function: Catalyzes the reversible interconversion of serine and glycine with tetrahydrofolate (THF) serving as the one-carbon carrier. This reaction serves as the major source of one-carbon groups required for the biosynthesis of purines, thymidylate, methionine, and other important biomolecules. Also exhibits THF-independent aldolase activity toward beta-hydroxyamino acids, producing glycine and aldehydes, via a retro-aldol mechanism.
  Evidence for the pathway: by sequence model
